Reaction: Cytoplasmic O antigen group O:16 repeat unit on undecaprenyl diphosphate carrier [side 1] = Cytoplasmic O antigen group O:16 repeat unit on undecaprenyl diphosphate carrier [side 2]
Mass and charge balanced. Transport between compartments.
Compounds:
- Cytoplasmic O antigen group O:16 repeat unit on undecaprenyl diphosphate carrier (MNXM1094360; biggM:udcdpgalnac_a1_3_fuc_a1_3_man_a1_6_galnac_a1_3_fuc)

The same reaction in each source database:
- BiGG: Cytoplasmic O antigen group O:16 repeat unit on undecaprenyl diphosphate carrier [periplasm] = Cytoplasmic O antigen group O:16 repeat unit on undecaprenyl diphosphate carrier [cytosol]

Names: O antigen group O:16 flippase

Source identifiers: BiGG OA16F
MetaNetX MNXR159842
